Cell-type-specific metabolic reprogramming within the cardiac microenvironment underlies the progression of heart disease
Decoding cardiac metabolic reprogramming through single-cell multi-omics: from mechanisms to therapeutic applications. Wanqi Rong, et al. Front Cell Dev Biol. 2025 Dec 01;13(NA). PMC12703632, F3

Cell-type-specific metabolic reprogramming within the cardiac microenvironment underlies the progression of heart disease. Briefly, cardiomyocytes (CMs) shift toward a fetal-like metabolic pattern characterized by enhanced glycolysis and reduced fatty acid oxidation (FAO), leading to lipotoxicity, energy deficiency, and functional decline. Cardiac fibroblasts (CFs) adopt a synthetic metabolism with increased glycolysis and glutaminolysis, which activates profibrotic pathways such as TGF-β, promotes their differentiation into myofibroblasts, and drives excessive extracellular matrix (ECM) deposition, resulting in fibrosis. Single-cell studies have revealed functionally distinct CF subpopulations, including profibrotic CD248-positive subsets and repair-prone subsets expressing GATA5 or ISL1. Macrophages exhibit heightened glycolysis and, through pathways involving HIF-1α, secrete proinflammatory cytokines such as TNF-α and IL-6. These immune-derived cytokines further suppress energy metabolism in cardiomyocytes and promote fibroblast activation. Activated fibroblasts contribute to impaired cardiac function via ECM remodeling. In turn, lactate produced by cardiomyocytes and ongoing inflammatory signals exacerbate immune cell activation, creating a vicious cycle in the diseased heart)

Candidate Homo sapiens genes, from OCR of the figure and alias matching: CD248, NLRP3, GATA5, TNF
